Type: protein
Organism: Homo sapiens

Curated causal relations that act on it:
MYOD1/SWI/SNF complex (complex: MYOD1, PBX1, SWI/SNF complex) increases the expression of [this protein] by transcriptional regulation (indirect).
  Evidence (PMID 15870273; Homo sapiens, muscle): Swi/snf enzymes are necessary for myod to activate muscle gene transcription / myod increased the expression of 94 genes and decreased that of 70 genes /these 94 genes (represented by 96 array features) were analyzed for their dependence on a functional brg1-based swi/snf complex. In the presence of dominant-negative brg1, 29 genes did not achieve full activation by myod, as determined by statistical criteria (q 0.05) and a twofold or more decrease in expression level (table 1; see also table s1 in the supplemental material)

TNFSF12 (Tumor necrosis factor ligand superfamily member 12) destabilizes [this protein] by polyubiquitination.
  Evidence (PMID 17314137; Mus musculus, C2C12 cell): TWEAK induces ubiquitination of MyHCf and expression of atrogin-1 and MuRF1 in myotubes. our data show that TWEAK rapidly increases the conjugation of ubiquitin to MyHCf (Fig. 3A) and ubiquitination preceded the degradation of MyHCf (Fig. 2C and Fig. 3A).

Regulated entity: MYH3
Identifier: P11055
Protein name: Myosin-3